# purT

Organism: Escherichia coli K-12 MG1655
Source: RegulonDB 14.5
Location: 1930881-1932059, forward strand
Promoter sequences: the transcription start is the capital letter

Genes in order:
1. purT (b1849): phosphoribosylglycinamide formyltransferase 2

Transcription units:
- purT, from promoter purTp (sigma70), start -24 from purT, sequence gttgagaaatcaacatcagcaataaagacacacgcaaacgttttcgtttatactgcgcgcGgaattaatcaggggatattc; repressed by PurR-hypoxanthine. Weak evidence, PMID 29728462.
